MNXR163112: Efflux of thiomethyl-sulphoxide-acetaminophen-glucuronide into hepatic vein

Reaction: H(+) (MNXM1) [side 1] + ADP (MNXM40333) [side 1] + Thiomethyl-sulphoxide-acetaminophen-glucuronide (MNXM744955) [side 2] + phosphate (MNXM9) [side 1] = ATP (MNXM3) [side 1] + Thiomethyl-sulphoxide-acetaminophen-glucuronide (MNXM744955) [side 1] + H2O (WATER) [side 1]
Mass and charge balanced. Transport between compartments.

The same reaction in each source database:
- BiGG TSACGLUCtev (Efflux of thiomethyl-sulphoxide-acetaminophen-glucuronide into hepatic vein): ADP C10H12N5O10P2 [cytosol] + H+ [cytosol] + Phosphate [cytosol] + Thiomethyl-sulphoxide-acetaminophen-glucuronide [extracellular] = ATP C10H12N5O13P3 [cytosol] + H2O H2O [cytosol] + Thiomethyl-sulphoxide-acetaminophen-glucuronide [cytosol]
- VMH TSACGLUCtev: Water [cytosol] + ATP [cytosol] + thiomethyl-sulphoxide-acetaminophen-glucuronide [cytosol] => h [cytosol] + ADP [cytosol] + hydrogenphosphate [cytosol] + thiomethyl-sulphoxide-acetaminophen-glucuronide [extracellular]
